# LIMD1
Organism: Homo sapiens
Identifier: Q9UGP4
Protein name: LIM domain-containing protein 1

Regulation collected from pathway and interaction resources:
1. CDK1 (Cyclin-dependent kinase 1) acts on LIMD1 [NetworKIN, PhosphoSite; PMID 17570479]
2. HIPK3 (Homeodomain-interacting protein kinase 3) acts on LIMD1 [HPRD, PhosphoPoint, SPIKE; PMID 15231748]
3. MAPK8 (Mitogen-activated protein kinase 8) acts on LIMD1 [NetworKIN, PhosphoSite; PMID 17570479]
4. Signalling regulators without a cited paper, each acts on LIMD1: MAPK9 [PhosphoSite]
5. AR (Androgen receptor) regulates transcription of LIMD1 [HTRIdb; PMID 20610535]
6. FOXP3 (Forkhead box protein P3) regulates transcription of LIMD1 [HTRIdb; PMID 20554955]
7. Phosphorylation at Ser272 by CDK1 [KEA, PhosphoSite; PMID 17570479]; MAPK8 [KEA, PhosphoSite; PMID 17570479]; MAPK9 [PhosphoSite]
8. Phosphorylation at Ser277 by CDK1 [PhosphoSite]; MAPK9 [PhosphoSite]; MAPK8 [PhosphoSite]
9. Phosphorylation at Ser421 by CDK1 [PhosphoSite]; MAPK9 [PhosphoSite]; MAPK8 [PhosphoSite]
10. Phosphorylation at Ser424 by CDK1 [PhosphoSite]; MAPK9 [PhosphoSite]; MAPK8 [PhosphoSite]

Intercellular roles and location: intracellular
NetPath pathways: Epidermal growth factor receptor (EGFR)